CNIH2
Organism: Homo sapiens
Protein name: Protein cornichon homolog 2

Receptors in cell-cell communication lists:
- GRIA1 (Glutamate receptor 1): listed by ConnectomeDB2025; inferred from the human pair; PMID 23522044